Organism: Mus musculus
Source: PhosphoSitePlus regulatory sites

Modified sites with a known effect (1):
- Y739 phosphorylation: RNLYSGDyYRIQGRA | domain PK_Tyr_Ser-Thr | process: cell differentiation, induced | PMID 37245640

Protein: Ddr2 (discoidin domain receptor family, member 2)
Protein type: EC 2.7.10.1; KINASE; Kinase, protein; Membrane protein, integral; Protein kinase, TK; Protein kinase, tyrosine (receptor)
UniProt: Q62371
